Thapsigargin
Gallus gallus, Comparative Toxicogenomics Database, MeSH D019284

Interactions in context:
- F2RL1 protein affects the reaction [Thapsigargin results in increased transport of Barium] (PMID 16123040)
- F2RL1 protein affects the reaction [Thapsigargin results in increased transport of Calcium] (PMID 16123040)

Effects on cell and tissue processes:
- Thapsigargin inhibits the reaction [maduramicin results in increased positive regulation of cytosolic calcium ion concentration], in Myocytes, Cardiac, Cells, Cultured (PMID 29580986)
